Organism: Schizosaccharomyces pombe (strain 972 / ATCC 24843) (Fission yeast)

Sub-pathway: 5-aminolevulinate from glycine
Step 1 of 1: 5-aminolevulinate synthase, mitochondrial, gene hem1, UniProt O14092, EC 2.3.1.37
  succinyl-CoA + glycine + H(+) = 5-aminolevulinate + CO2 + CoA [RHEA:12921]
  Cofactors: pyridoxal 5'-phosphate
  Location: Mitochondrion matrix
  Function: Catalyzes the synthesis of 5-aminolevulinate (ALA) from succinyl-CoA and glycine, the first and rate-limiting step in heme biosynthesis.
  Evidence for the pathway: by similarity

Sub-pathway: coproporphyrinogen-III from 5-aminolevulinate
Step 1 of 4: Delta-aminolevulinic acid dehydratase, gene hem2, UniProt P78974, EC 4.2.1.24
  2 5-aminolevulinate = porphobilinogen + 2 H2O + H(+) [RHEA:24064]
  Cofactors: Zn(2+)
  Function: Catalyzes an early step in the biosynthesis of tetrapyrroles. Binds two molecules of 5-aminolevulinate per subunit, each at a distinct site, and catalyzes their condensation to form porphobilinogen (By similarity).
Step 2 of 4: Porphobilinogen deaminase, gene hem3, UniProt Q09899, EC 2.5.1.61
  4 porphobilinogen + H2O = hydroxymethylbilane + 4 NH4(+) [RHEA:13185]
  Cofactors: dipyrromethane
  Function: Tetrapolymerization of the monopyrrole PBG into the hydroxymethylbilane pre-uroporphyrinogen in several discrete steps.
Step 3 of 4: Uroporphyrinogen-III synthase, gene ups1, UniProt P87214, EC 4.2.1.75
  hydroxymethylbilane = uroporphyrinogen III + H2O [RHEA:18965]
Step 4 of 4: Uroporphyrinogen decarboxylase, gene hem12, UniProt Q9USJ5, EC 4.1.1.37
  uroporphyrinogen III + 4 H(+) = coproporphyrinogen III + 4 CO2 [RHEA:19865]
  uroporphyrinogen I + 4 H(+) = coproporphyrinogen I + 4 CO2 [RHEA:31239]
  Location: Nucleus. Cytoplasm
  Evidence for the pathway: by similarity

Sub-pathway: protoporphyrinogen-IX from coproporphyrinogen-III (O2 route)
Step 1 of 1: Probable oxygen-dependent coproporphyrinogen-III oxidase, gene hem13, UniProt Q9UTE2, EC 1.3.3.3
  coproporphyrinogen III + O2 + 2 H(+) = protoporphyrinogen IX + 2 CO2 + 2 H2O [RHEA:18257]
  Location: Cytoplasm
  Function: Involved in the heme biosynthesis. Catalyzes the aerobic oxidative decarboxylation of propionate groups of rings A and B of coproporphyrinogen-III to yield the vinyl groups in protoporphyrinogen-IX (By similarity).

Sub-pathway: protoporphyrin-IX from protoporphyrinogen-IX
Step 1 of 1: Protoporphyrinogen oxidase, gene hem14, UniProt Q10062, EC 1.3.3.4
  protoporphyrinogen IX + 3 O2 = protoporphyrin IX + 3 H2O2 [RHEA:25576]
  Cofactors: FAD
  Location: Mitochondrion
  Function: Catalyzes the 6-electron oxidation of protoporphyrinogen-IX to form protoporphyrin-IX.

Pathway: protoporphyrin-IX biosynthesis (porphyrin-containing compound metabolism) in Schizosaccharomyces pombe (strain 972 / ATCC 24843) (Fission yeast).
